beta Carotene
organism not stated, Comparative Toxicogenomics Database, MeSH D019207

Interactions in context:
- BCO1 protein results in increased cleavage of beta Carotene (PMID 16711651)
- [BCO1 protein results in increased metabolism of beta Carotene] which results in increased abundance of Vitamin A (PMID 25344780)
- BCO2 protein results in increased metabolism of beta Carotene (PMID 25344780)
- [BCO2 protein results in increased metabolism of beta Carotene] which results in increased abundance of Vitamin A (PMID 25344780)
